MNXR118196: neolinustatin beta-diglucosidase

Reaction: D-glucose + Lotaustralin = Neolinustatin + H2O
Mass and charge balanced.
EC numbers: 3.2.1.21 (beta-glucosidase)

The same reaction in each source database:
- MetaCyc RXN-13603 (neolinustatin beta-diglucosidase): neolinustatin + H2O => lotaustralin + D-glucopyranose
- ModelSEED rxn46141 (neolinustatin beta-diglucosidase): H2O + Neolinustatin = D-Glucose + Lotaustralin
